A lipid-related gene of Macaca mulatta (LIPID MAPS Proteome Database).

The entry described above is SORL1, sortilin-related receptor, L(DLR class) A repeats containing (Macaca mulatta).